# O26-antigen biosynthesis rhamnosyltransferase
KEGG ortholog K23190
Symbol: wbuA

Pathways
- O-Antigen repeat unit biosynthesis (map00542)

Functional classification
- KEGG Orthology (KO) > Brite Hierarchies > Protein families: metabolism > Lipopolysaccharide biosynthesis proteins
- Lipopolysaccharide biosynthesis proteins > O-antigen repeat unit

Cross-references
- COG: COG1216
- CAZy: GT2

References
- D'Souza JM et al. Sequence of the Escherichia coli O26 O antigen gene cluster and identification of O26 specific genes. Gene 297:123-7 (2002) doi:10.1016/S0378-1119(02)00876-4
